cobll1b (ZFIN:ZDB-GENE-120313-6)
Organism: Danio rerio
Type: Gene Ontology causal activity model

Annotated activities:
- cobll1b acts causally upstream of or within hemopoiesis [mutant phenotype: PMID 28232743]